1-deoxy-D-xylulose 5-phosphate biosynthesis in Helicobacter pylori (strain ATCC 700392 / 26695) (Campylobacter pylori)

Class: Metabolic intermediate biosynthesis

Sub-pathway: 1-deoxy-D-xylulose 5-phosphate from D-glyceraldehyde 3-phosphate and pyruvate
Step 1 of 1: 1-deoxy-D-xylulose-5-phosphate synthase, gene dxs (HP_0354), UniProt O25121, EC 2.2.1.7
  D-glyceraldehyde 3-phosphate + pyruvate + H(+) = 1-deoxy-D-xylulose 5-phosphate + CO2 [RHEA:12605]
  Cofactors: Mg(2+), thiamine diphosphate
  Function: Catalyzes the acyloin condensation reaction between C atoms 2 and 3 of pyruvate and glyceraldehyde 3-phosphate to yield 1-deoxy-D-xylulose-5-phosphate (DXP).
  Evidence for the pathway: by sequence model
